MNXR183737: beta-1,4-mannooligosaccharide phosphorylase

Reaction: alpha-D-mannose 1-phosphate (MNXM1106057) = phosphate (MNXM9)
Not balanced or not checked.
EC numbers: 2.4.1.319 (beta-1,4-mannooligosaccharide phosphorylase); 2.4.1.340 (1,2-beta-oligomannan phosphorylase)

The same reaction in each source database:
- ModelSEED rxn40911: Phosphate = D-Mannose1-phosphate
